Equation: 2 a ubiquinol + O2(in) + 4 H(+)(in) = 2 a ubiquinone + 2 H2O(in) + 4 H(+)(out)
Left side:
- 2 x a ubiquinol: POLYMER:9566; formula C9H12O4(C5H8)n, charge (0)(0)n; polymer of CHEBI:17976
- O2 [dioxygen] (inside): CHEBI:15379; formula O2, charge 0; SMILES O=O
- 4 x H(+) [hydron] (inside): CHEBI:15378; formula H, charge 1; SMILES [H+]
Right side:
- 2 x a ubiquinone: POLYMER:9565; formula C9H10O4(C5H8)n, charge (0)(0)n; polymer of CHEBI:16389
- 2 x H2O [water] (inside): CHEBI:15377; formula H2O, charge 0; SMILES O
- 4 x H(+) [hydron] (outside): CHEBI:15378; formula H, charge 1; SMILES [H+]
Status: approved, transport across a membrane, chemically balanced.

Enzymes curated in Swiss-Prot (11 proteins, 7 organisms):
- Escherichia coli (strain K12): cydA (P0ABJ9; experimental; PMID:1850294, PMID:6307994); cydB (P0ABK2; experimental; PMID:1850294); cydX (P56100)
- Azotobacter vinelandii: cydA (Q09049; by similarity)
- Bacillus subtilis (strain 168): cydA (P94364; by similarity); cydB (P94365; by similarity)
- Brucella abortus (strain 2308): cydX (Q2YKD6)
- Escherichia coli O157:H7: cydB (P0ABK4; by similarity)
- Escherichia coli O6:H1 (strain CFT073 / ATCC 700928 / UPEC): cydA (P0ABK0; by similarity); cydB (P0ABK3; by similarity)
- Shigella flexneri: cydA (P0ABK1; by similarity)

Literature: PMID:19019148, PMID:1850294, PMID:3281937, PMID:15728392

Enzyme classification: EC 7.1.1.7, ubiquinol oxidase (electrogenic, proton-motive force generating)
Cross-references: EcoCyc RXN0-5266; MetaCyc RXN0-5266; KEGG R11325
Comment: Multi-step reaction: RHEA:54984 and RHEA:54988 This terminal oxidase enzyme is unable to pump protons but generates a proton motive force by transmembrane charge separation resulting from utilizing protons and electrons originating from opposite sides of the membrane to generate water. This is shown in the reactions RHEA:54984 and RHEA:54988
Rhea entry RHEA:40527.
